LPS O-antigen biosynthesis in Escherichia coli O6:H1 (strain CFT073 / ATCC 700928 / UPEC)

Class: Bacterial outer membrane biogenesis

Member: Undecaprenyl-phosphate alpha-N-acetylglucosaminyl 1-phosphate transferase, gene wecA (c4704), UniProt P0AC79, EC 2.7.8.33
  di-trans,octa-cis-undecaprenyl phosphate + UDP-N-acetyl-alpha-D-glucosamine = N-acetyl-alpha-D-glucosaminyl-di-trans,octa-cis-undecaprenyl diphosphate + UMP [RHEA:28090]
  Cofactors: Mg(2+), Mn(2+)
  Location: Cell inner membrane; Multi-pass membrane protein
  Function: Catalyzes the transfer of the GlcNAc-1-phosphate moiety from UDP-GlcNAc onto the carrier lipid undecaprenyl phosphate (C55-P), yielding GlcNAc-pyrophosphoryl-undecaprenyl (GlcNAc-PP-C55).
  Evidence for the pathway: by sequence model
